isoliensinine
Homo sapiens, Comparative Toxicogenomics Database, MeSH C499779

Isoliensinine results in decreased expression of protein:
- BCL2, BCL2L1, MMP9 (PMID 26389520)
- CCNE1 (PMID 26219228)

Isoliensinine results in decreased expression of mRNA:
- BCL2, BCL2L1, MMP9 (PMID 26389520)

Isoliensinine results in increased cleavage of protein:
- CASP3, PARP1 (PMID 26219228)
- CASP9 (PMID 31255669)

Isoliensinine results in decreased phosphorylation of protein:
- AKT1 (PMID 31255669)
- RELA (PMID 26389520)

Isoliensinine affects the expression of protein:
- BCL2 (PMID 26219228)

Isoliensinine results in increased activity of protein:
- CASP3 (PMID 26389520)

Isoliensinine results in increased expression of protein:
- CDKN1A (PMID 26219228)

Isoliensinine results in increased phosphorylation of protein:
- MAPK8 (PMID 26219228)

Interactions in context:
- isoliensinine promotes the reaction [Cisplatin results in decreased phosphorylation of AKT1 protein] (PMID 31255669)
- isoliensinine inhibits the reaction [RELA protein binds to BCL2 promoter] (PMID 26389520)
- isoliensinine inhibits the reaction [RELA protein binds to BCL2L1 promoter] (PMID 26389520)
- Acetylcysteine inhibits the reaction [isoliensinine results in increased cleavage of CASP3 protein] (PMID 26219228)
- RELA protein mutant form inhibits the reaction [isoliensinine results in increased activity of CASP3 protein] (PMID 26389520)
- Acetylcysteine inhibits the reaction [isoliensinine results in increased phosphorylation of MAPK8 protein] (PMID 26219228)
- Acetylcysteine inhibits the reaction [isoliensinine results in increased cleavage of PARP1 protein] (PMID 26219228)
- pyrazolanthrone inhibits the reaction [isoliensinine results in increased cleavage of PARP1 protein] (PMID 26219228)
- SB 203580 inhibits the reaction [isoliensinine results in increased cleavage of PARP1 protein] (PMID 26219228)

Effects on cell and tissue processes:
- Acetylcysteine inhibits the reaction [[isoliensinine results in increased susceptibility to Paclitaxel] which results in increased apoptotic process], in Intestine, Large, Cell Line, Tumor (PMID 37424111)
- isoliensinine results in increased apoptotic process, in Breast, Cell Line, Tumor (PMID 26219228)
- isoliensinine results in increased apoptotic process, in Hep G2 Cells (PMID 26389520)
- isoliensinine results in increased apoptotic process, in Liver, Cell Line, Tumor (PMID 26389520)
- [isoliensinine results in increased susceptibility to Paclitaxel] which results in increased apoptotic process, in Intestine, Large, Cell Line, Tumor (PMID 37424111)
- RELA protein mutant form inhibits the reaction [isoliensinine results in increased apoptotic process], in Liver, Cell Line, Tumor (PMID 26389520)
- RELA protein mutant form inhibits the reaction [isoliensinine results in increased apoptotic process], in Hep G2 Cells (PMID 26389520)
- isoliensinine affects ATP metabolic process, in Intestine, Large, Cell Line, Tumor (PMID 37424111)
- [isoliensinine affects ATP metabolic process] which results in decreased abundance of Adenosine Triphosphate, in Intestine, Large, Cell Line, Tumor (PMID 37424111)
- isoliensinine promotes the reaction [[Paclitaxel affects ATP metabolic process] which results in decreased abundance of Adenosine Triphosphate], in Intestine, Large, Cell Line, Tumor (PMID 37424111)
- Paclitaxel promotes the reaction [[isoliensinine affects ATP metabolic process] which results in decreased abundance of Adenosine Triphosphate], in Intestine, Large, Cell Line, Tumor (PMID 37424111)
- isoliensinine results in decreased cell population proliferation, in Breast, Cell Line, Tumor (PMID 26219228)
- isoliensinine results in decreased cell population proliferation, in MCF-7 Cells (PMID 26219228)
- isoliensinine affects cellular calcium ion homeostasis, in Intestine, Large, Cell Line, Tumor (PMID 37424111)
- isoliensinine affects cellular calcium ion homeostasis, in Intestine, Large, Cell Line, Tumor, Intracellular Space (PMID 31255669)
- [isoliensinine affects cellular calcium ion homeostasis] which results in increased abundance of Calcium, in Intestine, Large, Cell Line, Tumor (PMID 37424111)
- [isoliensinine affects cellular calcium ion homeostasis] which results in increased abundance of Calcium, in Intestine, Large, Cell Line, Tumor, Intracellular Space (PMID 31255669)
- isoliensinine promotes the reaction [[Cisplatin affects cellular calcium ion homeostasis] which results in increased abundance of Calcium], in Intestine, Large, Cell Line, Tumor, Intracellular Space (PMID 31255669)
- isoliensinine promotes the reaction [[Paclitaxel affects cellular calcium ion homeostasis] which results in increased abundance of Calcium], in Intestine, Large, Cell Line, Tumor (PMID 37424111)
- Paclitaxel promotes the reaction [[isoliensinine affects cellular calcium ion homeostasis] which results in increased abundance of Calcium], in Intestine, Large, Cell Line, Tumor (PMID 37424111)
- isoliensinine promotes the reaction [Cisplatin results in decreased cellular metabolic process], in Intestine, Large, Cell Line, Tumor (PMID 31255669)
- isoliensinine promotes the reaction [Paclitaxel results in decreased cellular metabolic process], in Intestine, Large, Cell Line, Tumor (PMID 37424111)
- isoliensinine results in decreased cellular metabolic process, in Intestine, Large, Cell Line, Tumor (PMID 31255669, 37424111)
- isoliensinine results in decreased cellular metabolic process, in Breast, Cell Line, Tumor (PMID 26219228)
- isoliensinine results in decreased cellular metabolic process, in Hep G2 Cells (PMID 26389520)
- isoliensinine results in decreased cellular metabolic process, in Liver, Cell Line, Tumor (PMID 26389520)
- [isoliensinine results in increased susceptibility to Cisplatin] which results in decreased cellular metabolic process, in Intestine, Large, Cell Line, Tumor (PMID 31255669)
- Paclitaxel promotes the reaction [isoliensinine results in decreased cellular metabolic process], in Intestine, Large, Cell Line, Tumor (PMID 37424111)
- isoliensinine results in increased cellular response to cisplatin, in Intestine, Large, Cell Line, Tumor (PMID 31255669)
- [isoliensinine results in increased cellular response to cisplatin] which results in increased uptake of Cisplatin, in Intestine, Large, Cell Line, Tumor (PMID 31255669)
- [[isoliensinine co-treated with Paclitaxel] affects mitotic cell cycle process] which results in increased G2/M transition of mitotic cell cycle, in Intestine, Large, Cell Line, Tumor (PMID 37424111)
- isoliensinine promotes the reaction [[Cisplatin affects import into cell] which results in increased import of Propidium], in Intestine, Large, Cell Line, Tumor (PMID 31255669)
- isoliensinine results in increased membrane depolarization, in Hep G2 Cells, Mitochondria (PMID 26389520)
- isoliensinine results in increased membrane depolarization, in Liver, Cell Line, Tumor, Mitochondria (PMID 26389520)
- RELA protein mutant form inhibits the reaction [isoliensinine results in increased membrane depolarization], in Hep G2 Cells, Mitochondria (PMID 26389520)
- RELA protein mutant form inhibits the reaction [isoliensinine results in increased membrane depolarization], in Liver, Cell Line, Tumor, Mitochondria (PMID 26389520)
- isoliensinine affects mitotic cell cycle process, in Breast, Cell Line, Tumor (PMID 26219228)
- isoliensinine affects mitotic cell cycle process, in Intestine, Large, Cell Line, Tumor (PMID 31255669)
- [isoliensinine affects mitotic cell cycle process] which results in decreased mitotic G2 phase, in Breast, Cell Line, Tumor (PMID 26219228)
- [isoliensinine affects mitotic cell cycle process] which results in decreased mitotic S phase, in Breast, Cell Line, Tumor (PMID 26219228)
- [isoliensinine affects mitotic cell cycle process] which results in increased mitotic G1 phase, in Breast, Cell Line, Tumor (PMID 26219228)
- [isoliensinine affects mitotic cell cycle process] which results in increased mitotic S phase, in Intestine, Large, Cell Line, Tumor (PMID 31255669)
- [isoliensinine co-treated with Paclitaxel] affects mitotic cell cycle process, in Intestine, Large, Cell Line, Tumor (PMID 37424111)
- isoliensinine promotes the reaction [[Cisplatin affects mitotic cell cycle process] which results in increased mitotic S phase], in Intestine, Large, Cell Line, Tumor (PMID 31255669)
- Acetylcysteine inhibits the reaction [[isoliensinine affects reactive oxygen species metabolic process] which results in increased abundance of Reactive Oxygen Species], in Breast, Cell Line, Tumor (PMID 26219228)
- Acetylcysteine inhibits the reaction [isoliensinine promotes the reaction [[Cisplatin affects reactive oxygen species metabolic process] which results in increased abundance of Reactive Oxygen Species]], in Intestine, Large, Cell Line, Tumor, Intracellular Space (PMID 31255669)
- isoliensinine affects reactive oxygen species metabolic process, in Breast, Cell Line, Tumor (PMID 26219228)
- isoliensinine affects reactive oxygen species metabolic process, in Intestine, Large, Cell Line, Tumor, Intracellular Space (PMID 31255669)
- [isoliensinine affects reactive oxygen species metabolic process] which results in increased abundance of Reactive Oxygen Species, in Breast, Cell Line, Tumor (PMID 26219228)
- [isoliensinine affects reactive oxygen species metabolic process] which results in increased abundance of Reactive Oxygen Species, in Intestine, Large, Cell Line, Tumor, Intracellular Space (PMID 31255669)
- isoliensinine promotes the reaction [[Cisplatin affects reactive oxygen species metabolic process] which results in increased abundance of Reactive Oxygen Species], in Intestine, Large, Cell Line, Tumor, Intracellular Space (PMID 31255669)
- SB 203580 inhibits the reaction [[isoliensinine affects reactive oxygen species metabolic process] which results in increased abundance of Reactive Oxygen Species], in Breast, Cell Line, Tumor (PMID 26219228)
- isoliensinine affects regulation of mitochondrial membrane potential, in Intestine, Large, Cell Line, Tumor, Mitochondria (PMID 31255669, 37424111)
- isoliensinine promotes the reaction [Cisplatin affects regulation of mitochondrial membrane potential], in Intestine, Large, Cell Line, Tumor, Mitochondria (PMID 31255669)
- isoliensinine promotes the reaction [Paclitaxel affects regulation of mitochondrial membrane potential], in Intestine, Large, Cell Line, Tumor, Mitochondria (PMID 37424111)
- Paclitaxel promotes the reaction [isoliensinine affects regulation of mitochondrial membrane potential], in Intestine, Large, Cell Line, Tumor, Mitochondria (PMID 37424111)
